Curated chemical-gene interactions, Comparative Toxicogenomics Database
Organism: Gallus gallus

Interactions in context:
- the compound inhibits the reaction [[6-fluorotestosterone co-treated with Norgestrel] binds to and results in increased activity of AR protein] (PMID 33049310)

Compound: Troglitazone (MeSH D000077288)
